# Dibenzo[a,i]pyrene
KEGG compound C19223

## Properties
- Formula: C24H14
- Exact mass: 302.1096
- Mol weight: 302.368

## Cross-references
- CAS: 189-55-9
- PubChem: 124489895
- ChEBI: 82314
